Pathway: pyridoxine 5'-phosphate biosynthesis
Organism: Acinetobacter baumannii (strain ACICU)

Class: Cofactor biosynthesis

Sub-pathway: pyridoxine 5'-phosphate from D-erythrose 4-phosphate
Step 2 of 5: Erythronate-4-phosphate dehydrogenase, gene pdxB (ACICU_02881), UniProt B2HX89, EC 1.1.1.290
  4-phospho-D-erythronate + NAD(+) = (R)-3-hydroxy-2-oxo-4-phosphooxybutanoate + NADH + H(+) [RHEA:18829]
  Location: Cytoplasm
  Function: Catalyzes the oxidation of erythronate-4-phosphate to 3-hydroxy-2-oxo-4-phosphonooxybutanoate.
  Evidence for the pathway: by sequence model
Step 3 of 5: Phosphoserine aminotransferase, gene serC (ACICU_02860), UniProt B2HWW3, EC 2.6.1.52
  O-phospho-L-serine + 2-oxoglutarate = 3-phosphooxypyruvate + L-glutamate [RHEA:14329]
  4-(phosphooxy)-L-threonine + 2-oxoglutarate = (R)-3-hydroxy-2-oxo-4-phosphooxybutanoate + L-glutamate [RHEA:16573]
  Cofactors: pyridoxal 5'-phosphate
  Location: Cytoplasm
  Evidence for the pathway: by sequence model
